YNCL0050C (SGD:S000006672)
GO-CAM causal activity model. Organism: Saccharomyces cerevisiae S288C.

Annotated activities:
- YNCL0050C acts in translational elongation [curator inference: PMID 9023104]
- YNCL0050C has triplet codon-amino acid adaptor activity [match to sequence model: PMID 9023104]
Other statements:
- YNCL0050C (located in cytosol) [curator inference: PMID 9023104]